Pathway: lipoprotein biosynthesis (diacylglyceryl transfer)
Organism: Clostridium botulinum (strain Okra / Type B1)

Class: Protein modification

Member: Phosphatidylglycerol--prolipoprotein diacylglyceryl transferase, gene lgt (CLD_1323), UniProt B1INB4, EC 2.5.1.145
  L-cysteinyl-[prolipoprotein] + a 1,2-diacyl-sn-glycero-3-phospho-(1'-sn-glycerol) = an S-1,2-diacyl-sn-glyceryl-L-cysteinyl-[prolipoprotein] + sn-glycerol 1-phosphate + H(+) [RHEA:56712]
  Location: Cell membrane; Multi-pass membrane protein
  Evidence for the pathway: by sequence model
